Sdsl (MGI:MGI:2182607)
GO-CAM causal activity model. Organism: Mus musculus.

Other statements:
- Sdsl (located in mitochondrion) [PMID 18614015]